DAAM2 (Homo sapiens): relations recorded in Comparative Toxicogenomics Database
This database curates links between chemicals and genes. Its gene-to-gene pairs are inferred by rule, often only because both genes are linked to the same chemical, so the cited papers may not show a direct effect.

DAAM2 has its expression controlled by INS [PMID 28628672]; NOG [PMID 27188386]; TGFB1 [PMID 30165855].
DAAM2 is affected by 17beta-estradiol [PMID 30165855]; 2,3,7,8-tetrachlorodibenzodioxine [PMID 20106945, 21632981]; 3-isobutyl-1-methyl-7H-xanthine [PMID 28628672]; 4,4'-sulfonyldiphenol [PMID 31601247]; Aflatoxin B2 alpha [PMID 30157460]; Arsenic [PMID 21291286]; FR900359 [PMID 37730182]; N(alpha)-methyl-L-tryptophan [PMID 31054353]; Vitamin E [PMID 19244175]; all-trans-retinoic acid [PMID 33167477]; benzo[a]pyrene [PMID 27901495]; benzo[e]pyrene [PMID 30157460]; bisphenol A [PMID 30816183, 31601247, 31715268]; bisphenol F [PMID 28628672]; cyclosporin A [PMID 20106945]; dexamethasone [PMID 25047013, 28628672]; dorsomorphin [PMID 27188386]; entinostat [PMID 27188386]; fulvestrant [PMID 31601247]; indometacin [PMID 28628672]; methapyrilene [PMID 30157460]; paracetamol [PMID 29067470]; paraquat [PMID 28619522, 32680482]; sodium arsenite [PMID 28589171]; sunitinib [PMID 31533062].
DAAM2 is affected by trichostatin A [PMID 24935251, 26272509, 27188386]; valproic acid [PMID 25979313, 26272509, 27188386, 28001369].